Organism: Ectopseudomonas mendocina (strain ymp) (Pseudomonas mendocina)

Sub-pathway: nicotinate D-ribonucleotide from nicotinate
Step 1 of 1: Nicotinate phosphoribosyltransferase, gene pncB (Pmen_1411), UniProt A4XS60, EC 6.3.4.21
  5-phospho-alpha-D-ribose 1-diphosphate + nicotinate + ATP + H2O = nicotinate beta-D-ribonucleotide + ADP + phosphate + diphosphate [RHEA:36163]
  Function: Catalyzes the synthesis of beta-nicotinate D-ribonucleotide from nicotinate and 5-phospho-D-ribose 1-phosphate at the expense of ATP.
  Evidence for the pathway: by sequence model

Sub-pathway: deamido-NAD(+) from nicotinate D-ribonucleotide
Step 1 of 1: Probable nicotinate-nucleotide adenylyltransferase, gene nadD (Pmen_3801), UniProt A4XYY3, EC 2.7.7.18
  nicotinate beta-D-ribonucleotide + ATP + H(+) = deamido-NAD(+) + diphosphate [RHEA:22860]
  Function: Catalyzes the reversible adenylation of nicotinate mononucleotide (NaMN) to nicotinic acid adenine dinucleotide (NaAD).
  Evidence for the pathway: by sequence model

Sub-pathway: NAD(+) from deamido-NAD(+) (ammonia route)
Step 1 of 1: NH(3)-dependent NAD(+) synthetase, gene nadE (Pmen_1410), UniProt A4XS59, EC 6.3.1.5
  deamido-NAD(+) + NH4(+) + ATP = AMP + diphosphate + NAD(+) + H(+) [RHEA:21188]
  Evidence for the pathway: by sequence model

Sub-pathway: quinolinate from iminoaspartate
Step 1 of 1: Quinolinate synthase, gene nadA (Pmen_1282), UniProt A4XRT1, EC 2.5.1.72
  iminosuccinate + dihydroxyacetone phosphate => quinolinate + phosphate + 2 H2O + H(+) [RHEA:25888]
  Cofactors: [4Fe-4S] cluster
  Location: Cytoplasm
  Function: Catalyzes the condensation of iminoaspartate with dihydroxyacetone phosphate to form quinolinate.
  Evidence for the pathway: by sequence model

Pathway: NAD(+) biosynthesis (cofactor biosynthesis) in Ectopseudomonas mendocina (strain ymp) (Pseudomonas mendocina).
